Responses to stimuli: abiotic stimuli and stresses

Organism: Oryza sativa
Source: Plant Reactome R-OSA-8932729; GO: response to stimulus (GO:0050896)

Child pathways:
- Response to cold temperature
- Response to phosphate deficiency
- Response to submergence
- Response to Drought
- Flowering under drought stress
- Response to heavy metals
- Response to salinity
- OsNAC5_transcription_network_involved in drought and high salinity tolerance
- Gravitropism under normal or artificial gravity environments

Members (sub-pathways included) (647): 
LOC_Os09g04100, A0A0P0XGC2, ABCB25, ABI5, ACA6, ACT1, ACT3, ACT7, AGPL1, AGPL2, AGPL3, AGPL4, AGPS1, AGPS2, ALS1, AP37, APG, APX1, APX4, ASR1, ASR5, Act, BHLH6, BRXL1, BRXL2, BZIP12, BZIP23, BZIP46, BZR1, BZR2, BZR4, CCD7, CCD8A, CCD8B, CDT3, CIPK15, CKX3, COMT, CPK13, CPK3, CPK5, CYP714D1, D14, D27, D3, D53, DEP1, DI19-6, DREB1A, DREB1C, DREB1D, DREB1E, DREB1G, DREB1I, DREB2A, DREB2B, EHD1, EHD2, ENO1, EXPA19, EXPA20, EXPA3, EXPA33, EXPB5, FH5, FRDL4, GF14C, GHD7, GI, HD1, HD3A, HD3B, HD6, HIRL1, HOS1, HOX1, HOX12, HOX28, HSFA2D, HSFA6B, HSFB4A, ILI2, IPS1, ISA1, ISA2, ISA3, LA1, LEA17, LEA19, LIC, LOC107275911, LOC107277999, LOC112939616, LOC4323923, LOC4323930, LOC4323975, LOC4324028, LOC4324032, LOC4324117, LOC4324118, LOC4324254, LOC4324699, LOC4324927, LOC4324961, LOC4325319, LOC4325656, LOC4325973, LOC4326351, LOC4326359, LOC4326537, LOC4326596, LOC4326659, LOC4326740, LOC4326886, LOC4327130, LOC4327270, LOC4327545, LOC4327885, LOC4328047, LOC4328165, LOC4328200, LOC4328263, LOC4328306, LOC4328369, LOC4328623, LOC4328654, LOC4329186, LOC4329408, LOC4329427, LOC4329546, LOC4329601, LOC4329635, LOC4329726, LOC4330828, LOC4330867, LOC4330925, LOC4331500, LOC4331576, LOC4331608, LOC4331637, LOC4331667, LOC4331668, LOC4331849, LOC4332714, LOC4332980, LOC4333078, LOC4333298, LOC4333479, LOC4333703, LOC4333719, LOC4333860, LOC4333949, LOC4334113, LOC4334663, LOC4334903, LOC4335417, LOC4335602, LOC4335656, LOC4335678, LOC4336080, LOC4336109, LOC4336765, LOC4336949, LOC4337562, LOC4337635, LOC4337759, LOC4337922, LOC4338278, LOC4338337, LOC4338603, LOC4338617, LOC4339065, LOC4339075, LOC4339426, LOC4339887, LOC4340033, LOC4340640, LOC4340902, LOC4340952, LOC4341465, LOC4341858, LOC4341938, LOC4342114, LOC4342175, LOC4342208, LOC4342341, LOC4342485, LOC4342614, LOC4343443, LOC4343570, LOC4343793, LOC4343805, LOC4344914, LOC4345793, LOC4345815, LOC4346136, LOC4346439, LOC4346629, LOC4346661, LOC4347069, LOC4347070, LOC4347211, LOC4347240, LOC4347518, LOC4348051, LOC4348124, LOC4348196, LOC4348535, LOC4348741, LOC4349062, LOC4349160, LOC4349298, LOC4349594, LOC4349648, LOC4349814, LOC4349963, LOC4350448, LOC4350452, LOC4350664, LOC4351146, LOC4351199, LOC4351396, LOC4351402, LOC4351546, LOC4351966, LOC4352021, LOC4352439, LOC4352857, LOC9266513, LOC9268076, LOC9268804, LOC9270608, LOC9271780, LOC9271851, LOC_Os01g50520, LOC_Os01g50530, LOC_Os01g50570, LOC_Os01g50580, LOC_Os01g61210, LOC_Os02g13330, LOC_Os02g26470, LOC_Os03g20650, LOC_Os03g21650, LOC_Os03g26490, LOC_Os03g42520, LOC_Os03g51350, LOC_Os04g31710, LOC_Os07g47840, LOC_Os10g36180, LOC_Os10g40040, LOC_Os12g06010, LSI2, MADS50, MADS57, MGT1, MPH1, MPK15, MPK5, MPK8, MRS2-E, MYB2, MYB30, NAC002, NAC048, NAC067, NAC071, NAC077, NAC4, NCED1, NCED4, NH5.2, NIP1-1, NIP2-1, NIP2-2, NIP3-1, NIP3-2, NIP3-3, NRAMP1, NRAT1, Nrat1, ONAC106, OS01T0185500, OS01T0318400, OS01T0511000, OS02T0197600, OS02T0764500, OS07T0556200, OS11G0122800, OSERF32, OSERF67, OSH1, OSH15, OSH71, OSWRKY16, OSWRKY74, Os01T0129800, Os01T0174900, Os01T0225600, Os01T0238600, Os01T0511600, Os01T0518500, Os01T0524700, Os01T0571300, Os01T0612600, Os01T0627800, Os01T0633400, Os01T0687400, Os01T0687500, Os01T0705200, Os01T0719600, Os01T0728700, Os01T0738400, Os01T0763900, Os01T0805400, Os01T0851300, Os01T0894100, Os01g0125600, Os01g0128000, Os01g0141000, Os01g0159300, Os01g0192000, Os01g0246700, Os01g0285300, Os01g0326000, Os01g0350900, Os01g0643300, Os01g0658900, Os01g0701500, Os01g0720600, Os01g0750100, Os01g0802700, Os01g0820700, Os01g0821600, Os01g0838600, Os01g0839100, Os01g0846300, Os01g0856900, Os01g0928000, Os01g0964133, Os01g0972800, Os02T0111600, Os02T0127400, Os02T0149800, Os02T0158900, Os02T0326000, Os02T0496900, Os02T0503900, Os02T0530600, Os02T0551900, Os02T0570700, Os02T0770800, Os02T0781400, Os02g0102300, Os02g0157600, Os02g0202400, Os02g0221900, Os02g0245800, Os02g0462800, Os02g0543000, Os02g0579000, Os02g0641300, Os02g0646200, Os02g0676800, Os02g0713700, Os02g0743400, Os02g0764700, Os02g0828900, Os02g0831300, Os03T0130100, Os03T0141100, Os03T0146100, Os03T0183500, Os03T0327100, Os03T0575200, Os03T0622500, Os03T0674300, Os03T0679700, Os03T0707600, Os03T0749100, Os03T0762000, Os03T0830500, Os03g0183000, Os03g0188400, Os03g0297600, Os03g0321700, Os03g0327100, Os03g0341000, Os03g0622100, Os03g0622500, Os03g0712700, Os03g0776000, Os03g0820300, Os04T0104900, Os04T0121800, Os04T0301500, Os04T0339800, Os04T0373400, Os04T0390700, Os04T0464100, Os04T0469000, Os04T0581100, Os04T0610600, Os04g0121800, Os04g0249600, Os04g0398000, Os04g0574700, Os04g0612500, Os04g0619300, Os04g0620000, Os04g0624600, Os05T0106000, Os05T0140800, Os05T0168300, Os05T0298700, Os05T0328000, Os05T0373900, Os05T0376600, Os05T0468800, Os05T0471000, Os05T0542500, Os05T0591900, Os05g0106600, Os05g0140100, Os05g0328000, Os05g0361700, Os05g0420300, Os05g0438800, Os05g0441400, Os05g0474800, Os05g0489700, Os05g0494100, Os05g0497500, Os05g0513100, Os05g0557700, Os05g0576900, Os05g0583000, Os05g0589400, Os06T0110200, Os06T0134800, Os06T0246500, Os06T0324400, Os06T0341300, Os06T0671600, Os06T0681200, Os06T0726100, Os06g0115400, Os06g0136600, Os06g0143000, Os06g0166400, Os06g0232300, Os06g0256500, Os06g0264200, Os06g0367100, Os06g0476200, Os07T0102300, Os07T0108100, Os07T0130400, Os07T0133500, Os07T0154100, Os07T0166100, Os07T0190000, Os07T0251900, Os07T0486000, Os07T0529600, Os07T0598500, Os07g0104500, Os07g0153600, Os07g0187700, Os07g0251900, Os07g0412100, Os07g0447800, Os07g0523600, Os07g0686100, Os08T0203400, Os08T0467500, Os08T0474000, Os08T0532200, Os08g0187800, Os08g0408500, Os08g0474000, Os08g0529000, Os09T0299200, Os09T0417600, Os09T0417800, Os09T0448200, Os09T0453500, Os09T0507300, Os09g0286600, Os09g0287000, Os09g0456200, Os09g0505400, Os09g0540800, Os10T0134500, Os10T0151100, Os10T0174800, Os10T0177200, Os10T0498300, Os10T0524300, Os10g0174800, Os10g0189100, Os10g0206800, Os10g0456800, Os10g0478300, Os10g0498300, Os10g0498700, Os11G0687100, Os11T0154500, Os11T0184900, Os11T0451700, Os11T0454000, Os11T0539600, Os11T0606200, Os11T0694100, Os11T0702400, Os11g0111800, Os11g0117400, Os11g0126900, Os11g0137000, Os11g0152500, Os11g0606200, Os12T0117700, Os12T0128000, Os12T0128800, Os12T0630200, Os12g0111400, Os12g0113700, Os12g0117700, Os12g0163500, Os12g0163700, Os12g0169300, Os12g0204500, Os12g0514600, Os12g0541300, Os12g0583700, OsERF096, OsMYB48, OsMYB55/OsPL, OsPRX105, OsPRX120, OsPUL, OsRBOH5, OsSBE4, PCF8, PHO2, PHR2, PHT1-1, PHT1-4, PHT1-8, PHYB, PIL15, PIN1D, PIN2, PIN8, PIP2-4, PIP2-6, PIP2-7, PP2C30, PP2C50, PP2C53, PP2C68, PRR1, PRR37, PT2, PT8, PTH1-2, PYL10, PYL5, PYL9, Q0D3I7, Q2QYD5, RBE3, RBOHA, RBOHE, RBOHF, RBOHG, RBOHH, RFT1, RH1, RH2, RPR1, SAP1, SAPK1, SAPK10, SAPK8, SAPK9, SAUR39, SBE1, SIZ1, SIZ2, SLR1, SODA, SODCC1, SODCC2, SODCP, SPL14, SPX1, SPX2, SPX3, SPX5, SS1, SSII-1, SSII-2, SSII-3, SSIIIA, STAR1, STAR2, STAR3, SUB1A, SUB1C, Sub1B, TAC1, TB1, TIFY6A, TPR1, TPR2, TPR3, TULP5, UBC5A, UBC5B, UPI0001C7C4DA, UPI0001C7D931, UPI0001C7EA56, VLN2, WAXY, WOX6, WRKY22, WRKY24, WRKY71, YAB6, YSL15, ZFP36, cap2, miR399a, miR399b, miR399c, miR399d, miR399e, miR399f, miR399g, miR399h, miR399i, miR399j, miR399k, pgi, psb28, rbcS, transcript
Oryza sativa Indica Group genes: LPA1, Sub1A